Simplified CoA and ergosterol biosynthesis pathways in yeast
The yeast pantothenate kinase Cab1 is a master regulator of sterol metabolism and of susceptibility to ergosterol biosynthesis inhibitors. Joy E. Chiu, et al. J Biol Chem. 2019 Oct 4;294(40):14757-14767. PMC6779428, F1

Simplified CoA and ergosterol biosynthesis pathways in yeast. Shown is a schematic representation of key intermediates in the metabolic pathways for CoA and ergosterol biosynthesis in the yeast S. cerevisiae. The CoA biosynthesis and ergosterol biosynthesis pathways are each boxed to demonstrate their separate treatment and lack of link in the current literature. The red arrow represents our novel conclusions, demonstrating the regulation that the CoA biosynthesis pathway exerts over the ergosterol biosynthesis pathway. Solid arrows represent single enzymatic steps between intermediates. Dashed arrows indicate multiple steps between intermediates. Further detailed enzymatic steps involved in these processes are shown in .
